RASAL1 (Homo sapiens): relations recorded in Comparative Toxicogenomics Database
Gene-to-gene relations here were derived automatically, often by joining two papers through a shared chemical. They need not mean that one gene acts on the other.

RASAL1 has its expression controlled by AHR [PMID 20064835]; INS [PMID 28628672]; TGFB1 [PMID 30165855].
RASAL1 is affected by 17beta-estradiol [PMID 30165855]; 2,3,7,8-tetrachlorodibenzodioxine [PMID 20064835, 33387578]; 3,3',4,4',5-pentachlorobiphenyl [PMID 23146750]; 3-isobutyl-1-methyl-7H-xanthine [PMID 28628672]; Aflatoxin B2 alpha [PMID 30157460]; Arsenic [PMID 25304211]; S-(1,2-dichlorovinyl)-L-cysteine [PMID 35811015]; aflatoxin B1 [PMID 21641981, 30157460]; benzo[a]pyrene [PMID 20064835, 21714911, 27901495, 30157460]; benzo[e]pyrene [PMID 30157460]; bis(2-ethylhexyl) phthalate [PMID 31163220]; bisphenol F [PMID 28628672]; cadmium atom [PMID 23665422, 35301059]; cisplatin [PMID 27392435]; dexamethasone [PMID 28628672]; diethylstilbestrol [PMID 19371625]; ethyl methanesulfonate [PMID 23649840]; formaldehyde [PMID 23649840]; indometacin [PMID 28628672]; isotretinoin [PMID 20436886]; lipopolysaccharide [PMID 35811015]; methapyrilene [PMID 30157460]; pentanal [PMID 26079696]; silicon dioxide [PMID 25895662]; triclosan [PMID 30510588].
RASAL1 is affected by valproic acid [PMID 29154799]; zoledronic acid [PMID 24714768].